# NuRF chromatin remodeling complex
Organism: Mus musculus
Complex Portal accession: CPX-694
Also called: Bptf:Rbbp4:Rbbp7:Snf2l1 complex; nucleosome-remodeling factor; Bptf:Rbbp4:Rbbp7:Snf2l complex; Fac1:Rbbp4:Rbbp7:Smarca1complex; Falz:Rbbp4:Rbbp7:Smarca1 complex; Bptf:Rbap48:Rbbp7:Smarca1 complex; Bptf:Rbbp4:Rbap46:Smarca1 complex

NuRF is an ATP-dependent chromatin-remodelling complex with intrinsic nucleosome dependent ATPase activity. Appears to promote ATP-dependent nucleosome sliding and transcription from chromatin templates. The BPTF subunit binds H3K4me3. The complex binds to the promoters of the Engrailed genes, EN1 and EN2 and it may be involved in brain development.

Properties: By similarity to human, MW~1000 KDa This is twice the predicted molecular weight if the complex contained one copy of each subunit.

Gene Ontology: histone reader activity (GO:0140566); ATPase activity (GO:0016887); ATP binding (GO:0005524); ATPase complex (GO:1904949); chromatin remodeling (GO:0006338); ATP-dependent chromatin remodeler activity (GO:0140658); brain development (GO:0007420); core promoter sequence-specific DNA binding (GO:0001046); NURF complex (GO:0016589); nucleus (GO:0005634); regulation of transcription, DNA-templated (GO:0006355)

Components:
Bptf (UniProt A2A654)
Rbbp4 (Histone-binding protein RBBP4, UniProt Q60972)
Rbbp7 (Histone-binding protein RBBP7, UniProt Q60973)
Smarca1 (SWI/SNF-related matrix-associated actin-dependent regulator of chromatin subfamily A member 1, UniProt Q6PGB8)

EC: 3.6.4
Evidence: biological system reconstruction evidence based on orthology evidence used in manual assertion (ECO:0005544)
References: PMID 14609955